Organism: Homo sapiens

Receptors in cell-cell communication lists:
1. TAAR1 (Trace amine-associated receptor 1): listed by MEBOCOST; metabolite receptor

Ligand: Phenylethylamine